Text mining of the figure suggests these Homo sapiens genes: SEPHS2, SEPSECS, PSTK, SECISBP2, GPX1, GPX4, DIO2, TXNRD1

Caption: Biosynthetic pathway of selenoprotein translation. Transfer-RNASec is charged with Ser by Seryl-tRNA synthase (Ser-RS), hence the more accurate designation tRNA[Ser]Sec. The kinase PSTK phosphorylates Ser-tRNASec. Selenophosphate synthase (SEPHS2) provides selenophosphate which is used by selenocysteine synthase (SEPSECS) to convert phosphoSer-tRNASec into Sec-tRNASec. EEFSEC is a translation elongation factor specific for Sec-tRNASec. Canonical selenoproteins carry a selenocysteine insertion sequence (SECIS) in their mRNA in order to re-code the UGA codon as Sec codon. The dependence of UGA/Sec re-coding varies among canonical selenoproteins. Several non-canonical selenoprotein genes have been described that do not contain a SECIS element ().
Paper: The Neurobiology of Selenium: Looking Back and to the Future. Ulrich Schweizer, et al. Front Neurosci. 2021;15:652099. PMC7959785, FIGURE 2
Pathway figure: Biosynthetic pathway of selenoprotein translation
